5-phospho-alpha-D-ribose 1-diphosphate biosynthesis in Caulobacter vibrioides (strain ATCC 19089 / CIP 103742 / CB 15) (Caulobacter crescentus)

Class: Metabolic intermediate biosynthesis

Sub-pathway: 5-phospho-alpha-D-ribose 1-diphosphate from D-ribose 5-phosphate (route I)
Step 1 of 1: Ribose-phosphate pyrophosphokinase, gene prs (CC_0487), UniProt Q9AAV6, EC 2.7.6.1
  D-ribose 5-phosphate + ATP = 5-phospho-alpha-D-ribose 1-diphosphate + AMP + H(+) [RHEA:15609]
  Cofactors: Mg(2+)
  Location: Cytoplasm
  Function: Involved in the biosynthesis of the central metabolite phospho-alpha-D-ribosyl-1-pyrophosphate (PRPP) via the transfer of pyrophosphoryl group from ATP to 1-hydroxyl of ribose-5-phosphate (Rib-5-P).
  Evidence for the pathway: by sequence model
